microcystin RR
Homo sapiens, Comparative Toxicogenomics Database, MeSH C063855

Microcystin RR results in decreased expression of protein:
- ARPC5, ATP5PD, C1QBP, CAPZA1, CDK4, CDKN2A, COX5A, CYP21A2, ECHS1, ERCC1, ERP29, ESD, FABP5, GALNT13, HYPK, IMMT, KRT10, KRT2, LDHC, LGALS1, MCM7, MRPS22, NAPG, NAXE, NIT2, NUTF2, PDCD6, PGAM1, PHPT1, PNP, PPA1, PRPS2, PSMB2, PSMB4, PSMB6, PSMB9, PSMD10, RTL8A, SERPINB5, SOD1, TALDO1, TBCA, TIMM50, TNFRSF25, TPM4, TXN, TXNL1, VCL, YWHAG (PMID 19111056)

Microcystin RR results in increased expression of protein:
- AHSA1, CCDC18, CCT8, CIAPIN1, CLIC4, CRKL, CSDE1, EIF2B3, EIF5A, FLOT1, G3BP1, HSPA1B, IDH3A, IMMT, IMPDH2, KPNA4, KRT10, LMNA, MACF1, MCM7, PDIA3, PMPCB, PPA1, PPP2R1A, PPP2R5B, PRPS2, PSMA1, PSMB3, PSME1, RAB14, RFC5, SEPTIN11, SEPTIN2, TBCB, TP53, TRPC7, UFD1, VCL, ZNF57, ZNF792 (PMID 19111056)

Interactions in context:
- ABCC2 protein results in increased export of microcystin RR (PMID 31348918)
- microcystin RR inhibits the reaction [ABCC2 protein results in increased transport of 5(6)-carboxy-2',7'-dichlorofluorescein] (PMID 31348918)
- GSTA1 protein results in increased glutathionylation of microcystin RR (PMID 23538035)
- GSTA3 protein results in increased glutathionylation of microcystin RR (PMID 23538035)
- GSTM1 protein results in increased glutathionylation of microcystin RR (PMID 23538035)
- GSTP1 protein results in increased glutathionylation of microcystin RR (PMID 23538035)
- GSTT1 protein results in increased glutathionylation of microcystin RR (PMID 23538035)

Effects on cell and tissue processes:
- microcystin RR results in increased response to toxic substance (PMID 23538035)
